BRIP1 (Homo sapiens): relations recorded in Comparative Toxicogenomics Database
Gene-to-gene relations here were derived automatically, often by joining two papers through a shared chemical. They need not mean that one gene acts on the other.

BRIP1 has its expression controlled by CYP3A4 [PMID 33884520]; NOG [PMID 27188386]; TP53 [PMID 36634904]; UXT [PMID 19318562].
BRIP1 is affected by (-)-demecolcine [PMID 23649840]; (-)-epigallocatechin 3-gallate [PMID 22079256]; 17beta-estradiol [PMID 24062438, 25321415]; 17beta-hydroxy-17-methylestra-4,9,11-trien-3-one [PMID 19318562]; 2,3,7,8-tetrachlorodibenzodioxine [PMID 20106945, 21570461, 22574217, 32109520]; Arsenic [PMID 32920123]; FR900359 [PMID 37730182]; N(alpha)-methyl-L-tryptophan [PMID 31054353]; N-Nitrosopyrrolidine [PMID 32234424]; T-2 toxin [PMID 34581912]; Vincristine [PMID 23649840]; all-trans-retinoic acid [PMID 33167477]; aristolochic acid A [PMID 33212167]; benzo[a]pyrene [PMID 20106945, 21632981, 22228805, 28461126]; benzo[a]pyrene diol epoxide I [PMID 20382639, 34454013]; bis(2-chloroethyl) sulfide [PMID 33491125]; bisphenol A [PMID 25181051, 29275510]; caffeine [PMID 35688186]; calcitriol [PMID 21592394]; cannabidiol [PMID 36519830]; carbamazepine [PMID 24752500]; chromium(6+) [PMID 30690063]; cisplatin [PMID 27392435]; copper(II) sulfate [PMID 19549813]; coumarin [PMID 35688186].
BRIP1 is affected by cyclosporin A [PMID 19159671, 20106945, 21632981, 25562108]; diclofenac [PMID 24752500]; dicrotophos [PMID 28302478]; dioxygen [PMID 26516004]; dorsomorphin [PMID 27188386]; doxorubicin [PMID 30031762, 36634904]; ethyl methanesulfonate [PMID 23649840]; methotrexate [PMID 24657277]; methyl methanesulfonate [PMID 23649840]; methylmercury chloride [PMID 28001369]; methylparaben [PMID 31745603]; nickel atom [PMID 25583101]; panobinostat [PMID 27188386]; paracetamol [PMID 22230336]; phenethyl isothiocyanate [PMID 26678675]; potassium chromate [PMID 22079256, 22714537]; propanal [PMID 26079696]; silicon dioxide [PMID 23806026]; sunitinib [PMID 31533062]; testosterone [PMID 21592394]; valproic acid [PMID 17963808, 25979313, 28001369]; zoledronic acid [PMID 20977926].